trichogalactin phosphate, trichogalactin, trichogalactin biosynthetic gene cluster from Trichoderma harzianum T6776 / Trichoderma afroharzianum T22 (MIBiG BGC0003198)

Organism: Trichoderma harzianum T6776 / Trichoderma afroharzianum T22 (NCBI taxon 5544)
Biosynthetic class: PKS, Type I
Locus: JOKZ01000416.1, positions 1-18500. Evidence linking the locus to the compound: Heterologous expression [doi:10.1002/cbic.202400846]; In vitro expression [doi:10.1002/cbic.202400846]
Annotation: completeness unknown, quality questionable.

Compounds
- trichogalactin phosphate: C18H29O11P2-, 452.1447 Da; SMILES O=C(C(C)(C)C(/C(C)=C/C(C)CC)=O)O[C@@H]([C@@H](CO)O[C@H](OP([O-])([O-])=O)[C@@H]1O)[C@@H]1O; structure evidence: Mass spectrometry [doi:10.1002/cbic.202400846]
- trichogalactin: C18H30O8, 374.1941 Da; SMILES CCC(C)/C=C(C)/C(C(C)(C)C(O[C@@H]1[C@H](O)[C@@H](O)[C@H](O)O[C@@H]1CO)=O)=O; structure evidence: NMR [doi:10.1002/cbic.202400846]
- trichogalactin: C18H30O8, 374.1941 Da; SMILES CCC(C)/C=C(C)/C(C(C)(C)C(O[C@@H]1[C@H](O)[C@@H](O)[C@@H](O)O[C@@H]1CO)=O)=O; structure evidence: NMR [doi:10.1002/cbic.202400846]

Annotated genes
- TrgA (KKO98470.1): Highly-reducing polyketide synthase

References: doi:10.1002/cbic.202400846